# BRCA1
Organism: Homo sapiens

Complexes listed under this subunit:
BRCA1, RBBP8 [PDB; PDB:1y98]
BRCA1, BRAT1 [PDB; PDB:4ifi]
BRCA1 x4, RIF1 x4 [PDB; PDB:8rs8]
BRCA1 x5 [PDB; PDB:3pxe, PDB:1t2v]
BRCA1 x2, ATRIP x2 [PDB; PDB:4igk]
BRCA1 x8, ACACA x8 [PDB; PDB:6g2i, PDB:3coj]
BRCA1-cABL complex: ABL1, BRCA1 [CORUM, Compleat; PMID 12024016]
BRCA1-RAD51 complex: BRCA1, RAD51 [CORUM, Compleat; PMID 9008167]
BRCA1-B complex: CHEBI:49883, BRCA1, TOPBP1, BARD1, BRIP1 [SIGNOR]
RAD50-BRCA1 complex: BRCA1, RAD50 [CORUM, Compleat; PMID 11504724]
BRCA1-SMAD3 complex: BRCA1, SMAD3 [CORUM, Compleat; PMID 15735739]
BRCA1 x3, ABRAXAS1 x3 [PDB; PDB:4y18, PDB:4jlu, PDB:4u4a, PDB:4y2g]
BRCA1 B complex: BACH1, BRCA1, BARD1 [CORUM, Compleat; PMID 17525340]
BRCA1-LMO4-CTIP complex: BRCA1, LMO4, RBBP8 [CORUM, Compleat; PMID 11751867]
BRCA1 C complex: BRCA1, UIMC1, RBBP8, BARD1 [CORUM, Compleat; PMID 17525340]
BRCA1-CtIP-CtBP complex: BRCA1, CTBP1, RBBP8 [CORUM, Compleat; PMID 10196224]
BRCA1 A complex: BRCA1, ABRAXAS1, UIMC1, BARD1 [CORUM, Compleat; PMID 17525340]
BARD1–BRCA1–RAD51 complex: BRCA1, RAD51, BARD1 [CORUM; PMID 28976962]
BRCA: BRCA1, BRCA2, MORF4L2, PALB2, MORF4L1 [Compleat; PMID 19553677, 19369211]
BARD1-BRCA1-CSTF64 complex: CSTF2, BRCA1, BARD1 [CORUM, Compleat; PMID 11257228]
BRCA1-BARD1-UbcH7c complex: BRCA1, UBE2L3, BARD1 [CORUM, Compleat; PMID 12732733]
BRCC complex: BRCA1, BRCC3, BRCA2, RAD51, BABAM2 [CORUM, Compleat; PMID 14636569]
BRCA1-IRIS-pre-replication complex: GMNN, BRCA1, ORC1, CDC6 [Compleat; PMID 15448696]
LMO4-BRCA1-CTIP-LDB1 complex: BRCA1, LMO4, LDB1, RBBP8 [CORUM, Compleat; PMID 11751867]
BRCA1-CTIP-ZBRK1 repressor complex: BRCA1, RBBP8, ZNF350 [CORUM, Compleat; PMID 16843262]
BRCA1-BACH1 complex: BRCA1, BRIP1 [CORUM, Compleat, PDB; PMID 11301010; PDB:1t29, PDB:1t15]
BARD1-BRCA1-CSTF complex: CSTF2, BRCA1, CSTF1, CSTF3, BARD1 [CORUM, Compleat; PMID 10477523]
BRCA1-BARD1-BRCA2-DNA damage complex III: BRCA1, BRCA2, BARD1 [CORUM, Compleat; PMID 16391231]
BRCA1/BARD1: BACH1, BRCA1, MLH1, BRCA2, MSH6, SMC1A, RAD50, RBBP8, BARD1 [Compleat; PMID 16391231]
BRCA1-RAD50-MRE11-NBS1 complex: NBN, BRCA1, MRE11, RAD50 [CORUM, Compleat; PMID 10426999, 11504724]
BRCA1-C complex: CHEBI:29035, CHEBI:29105, CHEBI:4705, NBN, BRCA1, MRE11, RAD50, RBBP8, BARD1 [SIGNOR]
E3 ubiquitin ligase (BRCA1, BARD1) - UbcH5c complex: BRCA1, UBE2D3, BARD1 [CORUM, Compleat; PMID 12732733]
BRCA1-BARD1-BACH1-DNA damage complex I: BACH1, BRCA1, MLH1, MSH6, TOPBP1, BARD1 [CORUM, Compleat; PMID 16391231]
BASC (Ab C-20) complex (BRCA1-associated genome surveillance complex): BRCA1, MSH6, RAD50 [CORUM, Compleat; PMID 10783165]
gamma-tubulin ring complex: BRCA1, MZT1, MZT2B, MZT2A, TUBGCP6, TUBGCP5, TUBGCP4 [Compleat; PMID 12214252, 10562286, 11694571]
BRCA1-BARD1-BACH1-DNA damage complex II: BACH1, NBN, BRCA1, MRE11, TOPBP1, RAD50, RBBP8, BARD1 [CORUM, Compleat; PMID 16391231]
BRCA1-A complex: BRCA1, BRCC3, ABRAXAS1, UIMC1, BARD1, BABAM1, BABAM2 [Compleat, SIGNOR; PMID 17525340, 19261746, 17525342, 17525341]
BASC (Ab 81) complex (BRCA1-associated genome surveillance complex): RFC4, RFC2, RFC1, BRCA1, MLH1, ATM [CORUM, Compleat; PMID 10783165]
BASC (Ab 80) complex (BRCA1-associated genome surveillance complex): RFC4, RFC2, RFC1, BRCA1, MLH1, MSH2, MSH6, BLM [CORUM, Compleat; PMID 10783165]
BRCA1-BARD1 complex: BRCA1, BARD1 [CORUM, Compleat, ComplexPortal, KEGG-MEDICUS, PDB, SIGNOR, hu.MAP, hu.MAP2, hu.MAP3; PMID 11504724, 11573085, 14755292; PDB:1jm7]
BASC complex (BRCA1-associated genome surveillance complex): NBN, RFC4, RFC2, RFC1, BRCA1, MLH1, MSH2, MRE11, MSH6, BLM, ATM, RAD50 [CORUM, Compleat; PMID 10783165]
BRCA1-PALB2-BRCA2 homologous recombination DNA repair complex: BRCA1, BRCA2, PALB2 [ComplexPortal; PMID 19369211, 19609323, 32185139, 14755292, 28398198, 19268590; PDB:3eu7]
BRCC ubiquitin ligase complex: BRCA1, BRCC3, BRCA2, RAD51, BARD1, BABAM2 [ComplexPortal, SIGNOR; PMID 12442171, 14636569, 16707425, 14755292, 24832651, 12485996; PDB:1n0w, PDB:1jm7]
ubiquitin ligase complex: WWP2, RNF40, FBXO24, RNF8, UBOX5, FBXO21, UBE4B, BMI1, BRCA1, BRCC3, NEDD4, UBE2E1, FBXW4, UBE2N, UBE2L3, RING1, PPIL2, UBE2V1, UBE4A, RNF20, TRAF7, CBLL1, RNF144B, BRAP, CAND1, FBXO11, UBR1, UBR2, RNF168, WDSUB1, FBXO25, LMO7, DYRK2, TSPAN17, DCUN1D1, RCHY1, RNF2, BARD1, WWP1, SMURF2, CBX8, FBXO8, FBXL12, FBXL7, FBXO10, FBXO9, FBXL5, FBXL4, FBXW11, FBXO4, FBXL3, PRPF19, STUB1, SUGT1, RNF11, FBXO7, ARIH1 [Compleat; PMID 10945468, 19287380, 12853982, 16714294, 16307917, 18826954, 19203578, 14636569, 19043414, 9647693, 16307923, 10531035, 14755250, 11802788, 14996930, 18001824, 8563171, 10521492, 14743216, 14976165, 12609982, 14724641, 9169421, 10445024]